Possible Homo sapiens genes, matched automatically to the figure's text: PTEN, BRAF, MTOR

Caption: Overview of MAPK and PI3K/AKT signaling pathways in thyroid tumorigenesis. Mutations in genes such as BRAF, RAS, PIK3CA, and PTEN dysregulate these cascades, promoting cell proliferation, differentiation, and survival. The dotted line represents schematic nuclear boundary, drawn to indicate that the signaling pathways activated in the cytoplasm ultimately exert their effect within the nucleus. Abbreviations: RTK, receptor tyrosine kinase; RAS, rat sarcoma viral oncogene homolog; PI3K, phosphoinositide 3-kinase; AKT, protein kinase B; PTEN, phosphatase and tensin homolog; mTOR, mechanistic target of rapamycin; BRAF, B-Raf proto-oncogene; MEK, mitogen-activated protein kinase; ERK, extracellular signal-regulated kinase
Paper: Histopathological, Immunohistochemical, Molecular and Genetic Biomarkers in Differentiated Thyroid Cancer. Mousa A. Al-Abbadi, et al. Cancers (Basel). 2025 Sep;17(17). PMC12427551, F5
Pathway figure: MAPK and PI3K/AKT signaling pathways in thyroid tumorigenesis
